Causal activity model. Organism: Rattus norvegicus.

Other statements:
- Pfkfb1 (located in cytosol) [PMID 2856848]

Gene products: Pfkfb1

Model: Pfkfb1 (RGD:3307)